Cysteinyl leukotriene receptor 1 (gene CYSLTR1, UniProt Q9Y271, HMDBP02258); also called CysLTR1, Cysteinyl leukotriene D4 receptor, G-protein coupled receptor HG55, HMTMF81, LTD4 receptor

Organism: Homo sapiens
Location: Cell membrane; Multi-pass membrane protein
General function: Involved in G-protein coupled receptor protein signaling pathway
Specific function: Receptor for cysteinyl leukotrienes mediating bronchoconstriction of individuals with and without asthma. Stimulation by LTD4 results in the contraction and proliferation of smooth muscle, edema, eosinophil migration and damage to the mucus layer in the lung. This response is mediated via a G-protein that activates a phosphatidylinositol-calcium second messenger system. The rank order of affinities for the leukotrienes is LTD4 >> LTE4 = LTC4 >> LTB4
Domains: 7tm_1 (PF00001)

Associated metabolites:
Calcium; Leukotriene D4; Montelukast (PMID 15013935, 15456537, 16815057, 16815146, 17199874, 11752352); Zafirlukast (PMID 11752352, 11061985, 11979731, 11006272, 9042024, 10851239); Cinalukast (PMID 11752352, 9042047, 19826192); Nedocromil (PMID 17139284, 17016423, 16164449, 20558817, 8386571); Pranlukast (PMID 11264758, 11854273, 15475658, 16864492, 17112405, 11752352); Cysteinyl

Gene Ontology:
Component: membrane part; intrinsic to membrane; integral to membrane; cell part
Function: g-protein coupled receptor activity; leukotriene receptor activity; transmembrane receptor activity; molecular transducer activity; signal transducer activity; receptor activity
Process: g-protein coupled receptor protein signaling pathway; cell surface receptor linked signaling pathway; signaling pathway; signaling

References:
PMID 14702039, PMID 15489334, PMID 15772651, PMID 10391245, PMID 10462554